monomethylarsonic acid
Homo sapiens, Comparative Toxicogenomics Database, MeSH C020300

Monomethylarsonic acid results in decreased expression of mRNA:
- AQP3, CCDC88C, CLCA4, DHRS11, GPR141, MYB, NAA80, P2RY2, PIGR, PPP1R12B, RAPGEFL1, RFXAP, SLC2A1, SLC2A5, SREBF1, THBS2, ZMYM3 (PMID 38630284)
- NFE2L2, PTEN (PMID 24091636)
- FAS (PMID 29864498)

Monomethylarsonic acid results in increased expression of mRNA:
- ADM, AKR1C3, ATF3, CHAC1, CITED2, DUSP1, FADS3, FTL, JMY, NCF2 (PMID 38630284)
- ABCC2, HMOX1, SOD1, SOD2 (PMID 24091636)
- CYP1A1, NQO1 (PMID 24161444)
- BRWD3 (PMID 39190898)
- TUG1 (PMID 37864286)

Monomethylarsonic acid results in increased expression of protein:
- ATF3, DDIT3 (PMID 38630284)
- AS3MT (PMID 36399430)

Monomethylarsonic acid affects the expression of mRNA:
- ABCC1 (PMID 24091636)

Monomethylarsonic acid results in decreased activity of protein:
- CDC25B (PMID 20025242)

Monomethylarsonic acid results in increased phosphorylation of protein:
- MLKL (PMID 38630284)

Monomethylarsonic acid results in decreased phosphorylation of protein:
- NFE2L2 (PMID 38630284)

Interactions in context:
- ABCC4 promotes the reaction [[Arsenic Trioxide co-treated with Torsemide] results in increased abundance of monomethylarsonic acid] (PMID 37172335)
- AHR mutant form inhibits the reaction [monomethylarsonic acid results in increased expression of CYP1A1 protein] (PMID 24161444)
- monomethylarsonic acid results in decreased expression of and affects the localization of AHR protein (PMID 24161444)
- [sodium arsenite co-treated with monomethylarsonic acid co-treated with Cacodylic Acid] affects the expression of AKT1 mRNA (PMID 23192986)
- APOE gene SNP results in increased susceptibility to [Arsenic results in increased abundance of monomethylarsonic acid] (PMID 37787746)
- [AS3MT gene polymorphism affects the susceptibility to Arsenic] which results in increased abundance of monomethylarsonic acid (PMID 24845704)
- [AS3MT protein polymorphism results in increased metabolism of arsenite] which results in increased chemical synthesis of monomethylarsonic acid (PMID 22868225)
- AS3MT protein polymorphism results in increased metabolism of monomethylarsonic acid (PMID 22868225)
- [AS3MT protein polymorphism results in increased metabolism of monomethylarsonic acid] which results in increased chemical synthesis of Cacodylic Acid (PMID 22868225)
- [AS3MT protein polymorphism results in increased metabolism of monomethylarsonic acid] which results in increased chemical synthesis of dimethylarsinous acid (PMID 22868225)
- AS3MT protein results in increased chemical synthesis of monomethylarsonic acid (PMID 22005461)
- [AS3MT protein results in increased metabolism of arsenite] which results in increased chemical synthesis of monomethylarsonic acid (PMID 22868225)
- AS3MT protein results in increased metabolism of monomethylarsonic acid (PMID 22868225)
- [AS3MT protein results in increased metabolism of monomethylarsonic acid] which results in increased chemical synthesis of Cacodylic Acid (PMID 22868225)
- [AS3MT protein results in increased metabolism of monomethylarsonic acid] which results in increased chemical synthesis of dimethylarsinous acid (PMID 22868225)
- [sodium arsenite co-treated with monomethylarsonic acid co-treated with Cacodylic Acid] affects the expression of CASP3 mRNA (PMID 23192986)
- [sodium arsenite co-treated with monomethylarsonic acid co-treated with Cacodylic Acid] affects the expression of CDKN1A mRNA (PMID 23192986)
- monomethylarsonic acid promotes the reaction [Tetrachlorodibenzodioxin results in increased expression of and results in increased activity of CYP1A1 protein] (PMID 24161444)
- monomethylarsonic acid promotes the reaction [Tetrachlorodibenzodioxin results in increased expression of CYP1A1 mRNA] (PMID 24161444)
- monomethylarsonic acid results in increased expression of and results in increased activity of CYP1A1 protein (PMID 24161444)
- [sodium arsenite co-treated with monomethylarsonic acid co-treated with Cacodylic Acid] affects the expression of DDB2 mRNA (PMID 23192986)
- [sodium arsenite co-treated with monomethylarsonic acid co-treated with Cacodylic Acid] affects the expression of EGR1 mRNA (PMID 23192986)
- [sodium arsenite co-treated with monomethylarsonic acid co-treated with Cacodylic Acid] affects the expression of ESR1 mRNA (PMID 23192986)
- [monomethylarsonic acid results in decreased activity of FANCD2 protein] which results in increased susceptibility to diepoxybutane (PMID 25092648)
- [monomethylarsonic acid results in decreased activity of FANCD2 protein] which results in increased susceptibility to Hydroxyurea (PMID 25092648)
- [monomethylarsonic acid results in decreased activity of FANCD2 protein] which results in increased susceptibility to Mitomycin (PMID 25092648)
- [sodium arsenite co-treated with monomethylarsonic acid co-treated with Cacodylic Acid] affects the expression of FKBP5 mRNA (PMID 23192986)
- [sodium arsenite co-treated with monomethylarsonic acid co-treated with Cacodylic Acid] affects the expression of FOS mRNA (PMID 23192986)
- [GSTO1 protein results in increased metabolism of monomethylarsonic acid] which results in increased chemical synthesis of monomethylarsonous acid (PMID 12928150)
- GSTO1 protein results in increased reduction of monomethylarsonic acid (PMID 15929903)
- [GSTT1 gene polymorphism affects the metabolism of Arsenic] which affects the abundance of monomethylarsonic acid (PMID 32650499)
- GSTT1 protein affects the methylation of monomethylarsonic acid (PMID 17431481)
- HEMK2 gene polymorphism results in increased abundance of monomethylarsonic acid (PMID 23665909)
- [sodium arsenite co-treated with monomethylarsonic acid co-treated with Cacodylic Acid] affects the expression of HMOX1 mRNA (PMID 23192986)
- [sodium arsenite co-treated with monomethylarsonic acid co-treated with Cacodylic Acid] affects the expression of JUN mRNA (PMID 23192986)
- [sodium arsenite co-treated with monomethylarsonic acid co-treated with Cacodylic Acid] affects the expression of LGALS8 mRNA (PMID 23192986)
- [sodium arsenite co-treated with monomethylarsonic acid co-treated with Cacodylic Acid] affects the expression of MAPK1 mRNA (PMID 23192986)
- [sodium arsenite co-treated with monomethylarsonic acid co-treated with Cacodylic Acid] affects the expression of MDM2 mRNA (PMID 23192986)
- [sodium arsenite co-treated with monomethylarsonic acid co-treated with Cacodylic Acid] affects the expression of MT1E mRNA (PMID 23192986)
- [Arsenic results in increased abundance of monomethylarsonic acid] which affects the expression of MX1 mRNA (PMID 28793237)
- [sodium arsenite co-treated with monomethylarsonic acid co-treated with Cacodylic Acid] affects the expression of MYC mRNA (PMID 23192986)
- monomethylarsonic acid results in increased expression of and affects the localization of NFE2L2 protein (PMID 24161444)
- NFE2L2 mutant form inhibits the reaction [monomethylarsonic acid results in increased expression of NQO1 protein] (PMID 24161444)
- [sodium arsenite co-treated with monomethylarsonic acid co-treated with Cacodylic Acid] affects the expression of NFKB1 mRNA (PMID 23192986)
- monomethylarsonic acid promotes the reaction [sulforaphane results in increased expression of and results in increased activity of NQO1 protein] (PMID 24161444)
- monomethylarsonic acid promotes the reaction [sulforaphane results in increased expression of NQO1 mRNA] (PMID 24161444)
- monomethylarsonic acid promotes the reaction [Tetrachlorodibenzodioxin results in increased activity of NQO1 protein] (PMID 24161444)
- monomethylarsonic acid promotes the reaction [Tetrachlorodibenzodioxin results in increased expression of NQO1 mRNA] (PMID 24161444)
- monomethylarsonic acid results in increased expression of and results in increased activity of NQO1 protein (PMID 24161444)
- [sodium arsenite co-treated with monomethylarsonic acid co-treated with Cacodylic Acid] affects the expression of RAF1 mRNA (PMID 23192986)
- [sodium arsenite co-treated with monomethylarsonic acid co-treated with Cacodylic Acid] affects the expression of RELA mRNA (PMID 23192986)
- SLC2A1 protein results in increased import of monomethylarsonic acid (PMID 17064664)
- SLCO1B1 gene SNP results in decreased abundance of monomethylarsonic acid (PMID 23970802)
- [sodium arsenite co-treated with monomethylarsonic acid co-treated with Cacodylic Acid] affects the expression of SRC mRNA (PMID 23192986)
- [sodium arsenite co-treated with monomethylarsonic acid co-treated with Cacodylic Acid] affects the expression of STAT3 mRNA (PMID 23192986)
- [sodium arsenite co-treated with monomethylarsonic acid co-treated with Cacodylic Acid] affects the expression of TGFB1 mRNA (PMID 23192986)
- [sodium arsenite co-treated with monomethylarsonic acid co-treated with Cacodylic Acid] affects the expression of THBD mRNA (PMID 23192986)
- [sodium arsenite co-treated with monomethylarsonic acid co-treated with Cacodylic Acid] affects the expression of TP53 mRNA (PMID 23192986)
- [sodium arsenite co-treated with monomethylarsonic acid co-treated with Cacodylic Acid] affects the expression of TXN mRNA (PMID 23192986)
- [sodium arsenite co-treated with monomethylarsonic acid co-treated with Cacodylic Acid] affects the expression of TXNRD1 mRNA (PMID 23192986)
- [sodium arsenite co-treated with monomethylarsonic acid co-treated with Cacodylic Acid] affects the expression of WNT1 mRNA (PMID 23192986)

Effects on cell and tissue processes:
- monomethylarsonic acid results in increased cell migration, in Prostate, Cell Line, Transformed (PMID 24091636)
- monomethylarsonic acid results in increased cellular response to DNA damage stimulus, in Prostate, Cell Line, Transformed (PMID 24091636)
- [sodium arsenite co-treated with monomethylarsonic acid co-treated with Cacodylic Acid] affects cellular response to DNA damage stimulus, in Urinary Bladder, Epithelial Cells, Cells, Cultured (PMID 23192986)
- [Arsenic results in increased abundance of monomethylarsonic acid] which results in decreased cognition (PMID 37787746)
- [[AS3MT gene polymorphism affects the susceptibility to Arsenic] which affects detoxification of arsenic-containing substance] which affects the abundance of monomethylarsonic acid, in Urine (PMID 24845704)
- monomethylarsonic acid results in decreased DNA repair, in Fibroblasts, Cell Line (PMID 25092648)
- monomethylarsonic acid results in decreased glomerular filtration, in Kidney (PMID 25438247)
- monomethylarsonic acid results in decreased head development, in Head (PMID 26955061)
- [sodium arsenite co-treated with monomethylarsonic acid co-treated with Cacodylic Acid] affects immune response, in Urinary Bladder, Epithelial Cells, Cells, Cultured (PMID 23192986)
- [Arsenic results in increased abundance of monomethylarsonic acid] which results in decreased motor behavior (PMID 37787746)
- [sodium arsenite co-treated with monomethylarsonic acid co-treated with Cacodylic Acid] affects protein folding, in Urinary Bladder, Epithelial Cells, Cells, Cultured (PMID 23192986)
- monomethylarsonic acid results in increased reactive oxygen species biosynthetic process, in Hep G2 Cells (PMID 24161444)
- [sodium arsenite co-treated with monomethylarsonic acid co-treated with Cacodylic Acid] affects regulation of cell growth, in Urinary Bladder, Epithelial Cells, Cells, Cultured (PMID 23192986)
- [Arsenic results in increased abundance of monomethylarsonic acid] which affects regulation of telomere maintenance via telomere lengthening, in Blood, Leukocytes, Mononuclear, Telomere (PMID 29757418)
- [Arsenic Trioxide results in increased response to arsenic-containing substance] which results in increased abundance of monomethylarsonic acid, in Urine (PMID 36399430)
- [sodium arsenite co-treated with monomethylarsonic acid co-treated with Cacodylic Acid] affects response to oxidative stress, in Urinary Bladder, Epithelial Cells, Cells, Cultured (PMID 23192986)
- [Arsenic results in increased abundance of monomethylarsonic acid] which results in decreased somatic recombination of T cell receptor gene segments, in Blood, Leukocytes, Mononuclear (PMID 29757418)
